ROR1 signaling pathway
ROR1 as a novel therapeutic target for EGFR-mutant non-small-cell lung cancer patients with the EGFR T790M mutation. Niki Karachaliou, et al. Transl Lung Cancer Res. 2014 Jun;3(3):122-130. PMC4367691, F1

ROR1 signaling pathway. ROR1 is required to sustain balance between pro-survival and pro-apoptotic signaling through sustainment of EGFR-ERBB3 and c-Src activation. ROR1, orphan receptor 1.

Text mining of the figure suggests these Homo sapiens genes: NRG1, EGF, WNT5A, ERBB3, EGFR, ROR1, JAK1, JAK2, PTEN, STAT3, BRAF
